Gene RE frequencies in the cell cycle pathway
A novel regulatory event-based gene set analysis method for exploring global functional changes in heterogeneous genomic data sets. Chien-Yi Tung, et al. BMC Genomics. 2009;10:26-26. PMC2637897, Figure 7

The gene RE frequencies in the cell cycle pathway. The gene up-RE frequencies at each HCC stage are mapped as a grid on the cell cycle pathway (KEGG: hsa04110) by using a public software PathwayExplorer []. In a grid, columns represent very early (VE), early (E), advance (A) and very advance (VA) HCCs, respectively. Rows represent genes annotated with the identical function in the pathway. The representative gene names are labeled in the center of the grids.
